synaptic vesicles
Organism: Homo sapiens
Source: LOCATE, location

Members (27):
CADPS2, CSNK1A1, DPYSL3, DTNBP1, GRM8, MAP6, NPDC1, RAB3A, RAB3B, RAB3C, RPH3A, SCAMP1, SCAMP5, SEPTIN5, SLC17A6, SV2C, SVOP, SYN2, SYN3, SYNGR3, SYNJ1, SYT1, SYT5, SYT7, TRPV1, VAMP1, VAMP7